Isoproterenol (part 2 of 2)
Homo sapiens, Comparative Toxicogenomics Database, MeSH D007545

- 3-(2,4-dichloro-5-methoxyphenyl)-2-sulfanyl-4(3H)-quinazolinone inhibits the reaction [[Isoproterenol affects ATP metabolic process] which results in decreased abundance of Adenosine Triphosphate], in Embryonic Stem Cells, Myocytes, Cardiac (PMID 34023961)
- Isoproterenol affects ATP metabolic process, in Leukocytes, Mononuclear (PMID 29438734)
- Isoproterenol affects ATP metabolic process, in Embryonic Stem Cells, Myocytes, Cardiac (PMID 34023961)
- [Isoproterenol affects ATP metabolic process] which results in decreased abundance of Adenosine Triphosphate, in Leukocytes, Mononuclear (PMID 29438734)
- [Isoproterenol affects ATP metabolic process] which results in decreased abundance of Adenosine Triphosphate, in Embryonic Stem Cells, Myocytes, Cardiac (PMID 34023961)
- Isoproterenol results in increased cAMP biosynthetic process, in Keratinocytes, Cell Line (PMID 11907180)
- Isoproterenol results in increased cAMP biosynthetic process, in Mammary Glands, Human, Cell Line, Tumor (PMID 24929186)
- [Isoproterenol results in increased cAMP biosynthetic process] which results in increased abundance of Cyclic AMP, in Keratinocytes, Cell Line (PMID 11907180)
- Isoproterenol results in increased cardiac muscle cell contraction, in Induced Pluripotent Stem Cells, Myocytes, Cardiac (PMID 25538221)
- Isoproterenol inhibits the reaction [4-(N-methyl-N-nitrosamino)-1-(3-pyridyl)-1-butanone results in increased cell population proliferation], in Lung, Cell Line, Tumor (PMID 17459420)
- Isoproterenol results in decreased cell population proliferation, in T-Lymphocytes, Cells, Cultured (PMID 15342205)
- Isoproterenol results in increased cell population proliferation, in Submandibular Gland, Cells, Cultured (PMID 11842932)
- 3-(2,4-dichloro-5-methoxyphenyl)-2-sulfanyl-4(3H)-quinazolinone affects the reaction [Isoproterenol affects cellular calcium ion homeostasis], in Embryonic Stem Cells, Myocytes, Cardiac (PMID 31830493)
- Isoproterenol affects cellular calcium ion homeostasis, in Embryonic Stem Cells, Myocytes, Cardiac (PMID 31830493, 34023961)
- Isoproterenol results in increased DNA catabolic process, in Leukocytes, Mononuclear (PMID 29438734)
- Propranolol inhibits the reaction [Isoproterenol results in increased DNA catabolic process], in Leukocytes, Mononuclear (PMID 29438734)
- Isoproterenol results in decreased glomerular filtration, in Kidney (PMID 2127)
- Isoproterenol results in increased heart contraction, in Myocytes, Cardiac (PMID 32446838)
- ADRB2 polymorphism promotes the reaction [Isoproterenol results in decreased histamine secretion mediated by immunoglobulin], in Lung, Mast Cells (PMID 12538038)
- Isoproterenol results in decreased histamine secretion mediated by immunoglobulin, in Uterus, Mast Cells, Cells, Cultured (PMID 1715365)
- Isoproterenol results in decreased histamine secretion mediated by immunoglobulin, in Lung, Mast Cells, Cells, Cultured (PMID 2459368)
- Isoproterenol results in decreased histamine secretion mediated by immunoglobulin, in Lung, Mast Cells (PMID 12538038)
- Propranolol inhibits the reaction [Isoproterenol results in decreased histamine secretion mediated by immunoglobulin], in Lung, Mast Cells, Cells, Cultured (PMID 2459368)
- Isoproterenol affects inflammatory response, in Heart (PMID 24286936)
- 1-Methyl-3-isobutylxanthine affects the reaction [Isoproterenol inhibits the reaction [N-Formylmethionine Leucyl-Phenylalanine results in increased leukocyte chemotaxis]], in Neutrophils (PMID 1701793)
- 1-Methyl-3-isobutylxanthine promotes the reaction [Isoproterenol inhibits the reaction [Leukotriene B4 results in increased leukocyte chemotaxis]], in Neutrophils (PMID 1701793)
- Isoproterenol inhibits the reaction [Leukotriene B4 results in increased leukocyte chemotaxis], in Neutrophils (PMID 1701793)
- Isoproterenol inhibits the reaction [N-Formylmethionine Leucyl-Phenylalanine results in increased leukocyte chemotaxis], in Neutrophils (PMID 1701793)
- Aminophylline promotes the reaction [Isoproterenol results in increased lipid catabolic process], in Adipocytes, Cells, Cultured (PMID 17954040)
- Isoproterenol results in increased lipid catabolic process, in Adipocytes, White (PMID 10344530)
- Isoproterenol results in increased lipid catabolic process, in Adipocytes, Cells, Cultured (PMID 15690317, 17954040)
- Isoproterenol results in increased lipid catabolic process, in Adipose Tissue (PMID 12925881, 18665357, 3598394)
- Levodopa inhibits the reaction [Isoproterenol results in increased lipid catabolic process], in Adipose Tissue (PMID 18665357)
- Lidocaine inhibits the reaction [[Aminophylline co-treated with Yohimbine] promotes the reaction [Isoproterenol results in increased lipid catabolic process]], in Adipocytes, Cells, Cultured (PMID 17954040)
- Lidocaine inhibits the reaction [Aminophylline promotes the reaction [Isoproterenol results in increased lipid catabolic process]], in Adipocytes, Cells, Cultured (PMID 17954040)
- Propranolol inhibits the reaction [Isoproterenol results in increased lipid catabolic process], in Adipose Tissue (PMID 3598394)
- Isoproterenol inhibits the reaction [APP protein results in decreased long-term synaptic potentiation], in Dentate Gyrus (PMID 32512026)
- 3-(2,4-dichloro-5-methoxyphenyl)-2-sulfanyl-4(3H)-quinazolinone inhibits the reaction [Isoproterenol results in increased mitochondrial depolarization], in Embryonic Stem Cells, Myocytes, Cardiac (PMID 31830493)
- Isoproterenol results in increased mitochondrial depolarization, in Embryonic Stem Cells, Myocytes, Cardiac (PMID 31830493)
- 3-(2,4-dichloro-5-methoxyphenyl)-2-sulfanyl-4(3H)-quinazolinone inhibits the reaction [Isoproterenol results in increased mitochondrial fission], in Embryonic Stem Cells, Myocytes, Cardiac, Mitochondria (PMID 34023961)
- Isoproterenol results in increased mitochondrial fission, in Embryonic Stem Cells, Myocytes, Cardiac, Mitochondria (PMID 34023961)
- Isoproterenol results in increased mitochondrion, in Embryonic Stem Cells, Myocytes, Cardiac, Mitochondria (PMID 34023961)
- 3-(2,4-dichloro-5-methoxyphenyl)-2-sulfanyl-4(3H)-quinazolinone inhibits the reaction [Isoproterenol results in decreased mitochondrion organization], in Embryonic Stem Cells, Myocytes, Cardiac (PMID 31830493)
- Isoproterenol results in decreased mitochondrion organization, in Embryonic Stem Cells, Myocytes, Cardiac (PMID 31830493)
- Isoproterenol affects NAD metabolic process, in Leukocytes, Mononuclear (PMID 29438734)
- [Isoproterenol affects NAD metabolic process] which results in decreased abundance of NAD, in Leukocytes, Mononuclear (PMID 29438734)
- [NVP ABE171 results in increased negative regulation of cyclic-nucleotide phosphodiesterase activity] promotes the reaction [Isoproterenol results in increased abundance of Cyclic AMP], in Keratinocytes, Cell Line (PMID 11907180)
- Isoproterenol results in increased negative regulation of DNA repair, in Leukocytes, Mononuclear (PMID 29438734)
- Isoproterenol promotes the reaction [Theophylline inhibits the reaction [Platelet Activating Factor results in increased neutrophil activation]], in Neutrophils (PMID 9762784)
- [[Isoproterenol results in increased activity of ADRB2 protein] which results in increased chemical synthesis of Cyclic AMP] which results in increased positive regulation of cAMP-dependent protein kinase activity, in HEK293 Cells (PMID 27825928)
- Isoproterenol results in increased positive regulation of cAMP-dependent protein kinase activity, in HEK293 Cells (PMID 27825928)
- PRKAR1A protein mutant form inhibits the reaction [Isoproterenol results in increased positive regulation of cAMP-dependent protein kinase activity], in HEK293 Cells (PMID 27825928)
- Isoproterenol results in increased positive regulation of cardiac muscle cell contraction, in Induced Pluripotent Stem Cells, Myocytes, Cardiac (PMID 34592322)
- Isoproterenol results in increased positive regulation of cell volume, in Embryonic Stem Cells, Myocytes, Cardiac (PMID 31830493)
- ICI 118551 inhibits the reaction [[Isoproterenol results in increased activity of ADRB2 protein] which results in increased positive regulation of CREB transcription factor activity], in HEK293 Cells (PMID 34601065)
- [Isoproterenol results in increased activity of ADRB2 protein] which results in increased positive regulation of CREB transcription factor activity, in HEK293 Cells (PMID 34601065)
- [Isoproterenol results in increased activity of ADRB2 protein] which results in increased positive regulation of cytosolic calcium ion concentration, in HEK293 Cells (PMID 21629661)
- Isoproterenol results in increased positive regulation of ERK1 and ERK2 cascade, in Mammary Glands, Human, Cell Line, Tumor (PMID 24929186)
- Isoproterenol results in increased positive regulation of p38MAPK cascade, in Mammary Glands, Human, Cell Line, Tumor (PMID 24929186)
- Isoproterenol results in increased positive regulation of reactive oxygen species biosynthetic process, in Mammary Glands, Human, Cell Line, Tumor (PMID 24929186)
- Isoproterenol results in decreased positive regulation of urine volume, in Urinary Tract (PMID 2127)
- Propranolol inhibits the reaction [Isoproterenol results in decreased positive regulation of urine volume], in Urinary Tract (PMID 2127)
- Antidepressive Agents, Tricyclic affects the reaction [Isoproterenol affects regulation of blood pressure], in Cardiovascular System (PMID 2165824)
- arotinolol inhibits the reaction [Isoproterenol affects regulation of blood pressure], in Cardiovascular System (PMID 6200619)
- Desipramine affects the reaction [Isoproterenol affects regulation of blood pressure], in Cardiovascular System (PMID 7870896)
- Isoproterenol affects regulation of blood pressure, in Cardiovascular System (PMID 10949, 15614029, 18218783)
- Isoproterenol affects the reaction [Epinephrine results in increased regulation of blood pressure], in Heart (PMID 1675039)
- Isoproterenol results in decreased regulation of blood pressure, in Cardiovascular System (PMID 12778, 2127, 2155734)
- Isoproterenol results in increased regulation of blood pressure, in Cardiovascular System (PMID 2850290, 7924126)
- Labetalol inhibits the reaction [Isoproterenol affects regulation of blood pressure], in Cardiovascular System (PMID 10949)
- Labetalol inhibits the reaction [Isoproterenol results in decreased regulation of blood pressure], in Cardiovascular System (PMID 12778, 2857602, 627129)
- Oxygen deficiency inhibits the reaction [Isoproterenol results in increased regulation of blood pressure], in Cardiovascular System (PMID 2850290)
- Propranolol inhibits the reaction [Isoproterenol results in decreased regulation of blood pressure], in Cardiovascular System (PMID 2127, 2857602)
- Isoproterenol affects regulation of cardiac muscle cell contraction, in Pluripotent Stem Cells, Myocytes, Cardiac (PMID 25237062)
- Adrenergic beta-Antagonists affects the reaction [Isoproterenol results in increased regulation of heart rate], in Heart (PMID 1675039)
- Adrenergic beta-Antagonists inhibits the reaction [Isoproterenol results in increased regulation of heart rate], in Heart (PMID 2858167)
- arotinolol inhibits the reaction [Isoproterenol results in increased regulation of heart rate], in Heart (PMID 6200619)
- Atenolol inhibits the reaction [Isoproterenol results in increased regulation of heart rate], in Heart (PMID 2169833)
- Carvedilol inhibits the reaction [Isoproterenol results in increased regulation of heart rate], in Heart (PMID 8527263)
- Desipramine inhibits the reaction [Isoproterenol results in increased regulation of heart rate], in Heart (PMID 7870896)
- diprafenone inhibits the reaction [Isoproterenol results in increased regulation of heart rate], in Heart (PMID 2570700)
- Fingolimod Hydrochloride inhibits the reaction [Isoproterenol results in increased regulation of heart rate], in Heart (PMID 18218783)
- [Furosemide co-treated with Isoproterenol co-treated with Propranolol] results in increased regulation of heart rate, in Heart (PMID 226305)
- [Furosemide co-treated with Isoproterenol] results in increased regulation of heart rate, in Heart (PMID 226305)
- Isoproterenol affects regulation of heart rate, in Heart (PMID 10949, 2582692)
- Isoproterenol affects the reaction [Epinephrine results in increased regulation of heart rate], in Heart (PMID 1675039)
- Isoproterenol inhibits the reaction [Fingolimod Hydrochloride results in decreased regulation of heart rate], in Heart (PMID 18218783)
- Isoproterenol results in increased regulation of heart rate, in Heart (PMID 10190880, 11529656, 11602221)
- Isoproterenol results in increased regulation of heart rate, in Heart Ventricles (PMID 18066569)
- Labetalol inhibits the reaction [Isoproterenol affects regulation of heart rate], in Heart (PMID 10949)
- Labetalol inhibits the reaction [Isoproterenol results in increased regulation of heart rate], in Heart (PMID 12778, 2857602, 2858167)
- Oxygen deficiency inhibits the reaction [Isoproterenol results in increased regulation of heart rate], in Heart (PMID 2850290)
- Practolol inhibits the reaction [Isoproterenol results in increased regulation of heart rate], in Heart (PMID 6849742)
- [Propofol co-treated with Nitrous Oxide] promotes the reaction [Isoproterenol results in increased regulation of heart rate], in Heart (PMID 12505938)
- Propranolol affects the reaction [Isoproterenol results in increased regulation of heart rate], in Heart (PMID 1316824, 436208)
- [Propranolol co-treated with Isoproterenol] results in increased regulation of heart rate, in Heart (PMID 226305)
- Propranolol inhibits the reaction [Isoproterenol results in increased regulation of heart rate], in Heart (PMID 2127, 2570700, 2857602)
- Quinidine promotes the reaction [Timolol inhibits the reaction [Isoproterenol results in increased regulation of heart rate]], in Heart (PMID 1846331)
- Sotalol inhibits the reaction [Isoproterenol results in increased regulation of heart rate], in Heart (PMID 2169833)
- Theophylline affects the reaction [Isoproterenol results in increased regulation of heart rate], in Heart (PMID 7743391)
- Theophylline promotes the reaction [Isoproterenol results in increased regulation of heart rate], in Heart (PMID 8382824)
- tibenelast promotes the reaction [Isoproterenol results in increased regulation of heart rate], in Heart (PMID 8382824)
- Timolol inhibits the reaction [Isoproterenol results in increased regulation of heart rate], in Heart (PMID 1846331)
- Isoproterenol affects regulation of membrane potential, in Heart (PMID 12490966)
- Isoproterenol affects response to gravity, in Leukocytes, Mononuclear (PMID 30469384)
- Isoproterenol affects response to oxidative stress, in Heart (PMID 24286936)
- Isoproterenol affects response to radiation, in Leukocytes, Mononuclear (PMID 30469384)
- Isoproterenol affects tissue remodeling, in Heart (PMID 24286936)
- Alprostadil inhibits the reaction [Isoproterenol inhibits the reaction [Phenylephrine results in increased vasoconstriction]], in Veins (PMID 1378128)
- benazeprilat inhibits the reaction [Isoproterenol results in increased vasoconstriction], in Forearm, Blood Vessels (PMID 7721403)
- Isoproterenol inhibits the reaction [Alprostadil inhibits the reaction [Phenylephrine results in increased vasoconstriction]], in Veins (PMID 1378128)
- Isoproterenol inhibits the reaction [Isoproterenol inhibits the reaction [Phenylephrine results in increased vasoconstriction]], in Veins (PMID 1378128)
- Isoproterenol inhibits the reaction [Phenylephrine results in increased vasoconstriction], in Veins (PMID 1378128)
- Isoproterenol results in increased vasoconstriction, in Forearm, Blood Vessels (PMID 7721403)
- Saralasin inhibits the reaction [Isoproterenol results in increased vasoconstriction], in Forearm, Blood Vessels (PMID 7721403)
- (2-isopropyl-5-methylcyclohexyl) diphenylphosphine oxide inhibits the reaction [Isoproterenol results in increased vasodilation], in Coronary Vessels, Arterioles (PMID 29161755)
- 4-Aminopyridine inhibits the reaction [Isoproterenol results in increased vasodilation], in Coronary Vessels, Arterioles (PMID 29161755)
- Isoproterenol results in increased vasodilation, in Forearm, Blood Vessels (PMID 1653766, 6849742)
- Isoproterenol results in increased vasodilation, in Fingers, Blood Vessels (PMID 6117377)
- Isoproterenol results in increased vasodilation, in Coronary Vessels, Arterioles (PMID 29161755)
- Practolol inhibits the reaction [Isoproterenol results in increased vasodilation], in Forearm, Blood Vessels (PMID 6849742)
- Propranolol inhibits the reaction [Isoproterenol results in increased vasodilation], in Forearm, Blood Vessels (PMID 6849742)
- Propranolol inhibits the reaction [Isoproterenol results in increased vasodilation], in Fingers, Blood Vessels (PMID 6117377)
- Isoproterenol inhibits the reaction [[APP protein affects zinc ion transport] which results in increased import of Zinc], in Dentate Gyrus (PMID 32512026)
